Protein: TACC3 (transforming acidic coiled-coil containing protein 3)
Species: Homo sapiens
Database: PhosphoSitePlus regulatory sites
Protein type: Cell cycle regulation
UniProt: Q9Y6A5

Modified sites with a known effect (1):
- S558 phosphorylation: ESALRKQsLYLKFDP | function: molecular association, regulation; intracellular localization | process: cell cycle regulation; carcinogenesis, induced; autophagy, induced; cell growth, induced; cytoskeletal reorganization | protein binding: CLTC (induced); CLTA (induced) | PMID 17545617; 21297582; 31932847; 33805672; 36221072
